Cuproptosis, increased
Key event 2343, AOP-Wiki

Level of organisation: Cellular
Upstream events: Proteostasis, impaired; Mitochondrial ATP production, decreased

Part of:
- Increase of intracellular copper leading to cuproptosis via interference with energy metabolism (AOP 590, as adverse outcome)